A drug

Properties
- Formula: C29H24F4N2O3. C7H8O3S
- Exact mass: 696.1917
- Mol weight: 696.71

Efficacy
- Antineoplastic, Estrogen receptor antagonist

Diseases
- Breast cancer (ER positive, HER2 negative, ESR1 mutated)

Targets
- NR3A1 (ESR1)

Pathways of the targets
- Hormone signaling (hsa04081)
- Estrogen signaling pathway (hsa04915)
- Pathways in cancer (hsa05200)
- Breast cancer (hsa05224)

Networks
- ERK signaling (cancer) (nt06210)
- PI3K signaling (cancer) (nt06214)
- Nuclear receptor signaling (cancer) (nt06227)
- Breast cancer (nt06270)

Metabolism
- Enzyme: CYP3A4, UGT1A1, UGT1A3, UGT1A8, UGT1A9, UGT1A10

Class
- Antineoplastic
- DG01585  Estrogen receptor antagonist
- Metabolizing enzyme substrate
- DG01633  CYP3A/CYP3A4 substrate
- DG02913  CYP3A4 substrate
- DG02924  UGT substrate
- DG03183  UGT1A1 substrate
- DG03184  UGT1A3 substrate
- DG03186  UGT1A8 substrate
- DG03188  UGT1A9 substrate
- DG03375  UGT1A10 substrate

This drug is Imlunestrant tosylate (USAN).
KEGG drug D12217
Also called: Imlunestrant tosilate (JAN); Inluriyo (TN)

Classification
- Therapeutic category of drugs in Japan > 4  Agents affecting cellular function > 42  Antineoplastics > 429  Miscellaneous > 4291  Other Antitumors
- Drug groups > Antineoplastic > DG01585  Estrogen receptor antagonist > DG03177  Imlunestrant
- Drug groups > Metabolizing enzyme substrate > DG01633  CYP3A/CYP3A4 substrate > DG02913  CYP3A4 substrate > DG03177  Imlunestrant
- Drug groups > Metabolizing enzyme substrate > DG02924  UGT substrate > DG03183  UGT1A1 substrate > DG03177  Imlunestrant
- Drug groups > Metabolizing enzyme substrate > DG02924  UGT substrate > DG03184  UGT1A3 substrate > DG03177  Imlunestrant
- Drug groups > Metabolizing enzyme substrate > DG02924  UGT substrate > DG03186  UGT1A8 substrate > DG03177  Imlunestrant
- Drug groups > Metabolizing enzyme substrate > DG02924  UGT substrate > DG03188  UGT1A9 substrate > DG03177  Imlunestrant
- Drug groups > Metabolizing enzyme substrate > DG02924  UGT substrate > DG03375  UGT1A10 substrate > DG03177  Imlunestrant
- Target-based classification of drugs > Nuclear receptors > Estrogen like receptors > Estrogen receptor > NR3A1 (ESR1)
- New drug approvals in the USA [br08319.html] > New molecular entities and new therapeutic biological products
- New drug approvals in Europe [br08329.html] > European public assessment reports (EPAR) authorised medicine
- New drug approvals in Japan [br08318.html] > Drugs with new active ingredients
- New drug approvals in the USA, Europe and Japan [br08328.html] > Approval dates by FDA, EMA and PMDA
- Drug metabolizing enzymes and transporters [br08309.html] > Drug metabolizing enzymes
- Pharmacogenomic biomarkers [br08341.html] > Somatic variations in targeted cancer therapies

Comment
- Therapeutic category: 4291
- Chemical structure group: DG03177
- Product (DG03177): D12217<JP/US>

Cross-references
- CAS: 2408840-41-3
- PubChem: 497620630
